EC 3.6.3.46: cadmium-transporting ATPase (BRENDA)
Reaction: ATP + H2O = ADP + phosphate
Class: Hydrolases > Acting on acid anhydrides > Acting on acid anhydrides to catalyse transmembrane movement of substances
Synonyms: cadmium-transporting ATPase, cadmium-transporting P1B-type ATPase, half-molecule ATP-binding cassette (ABC) transporter, heavy metal tolerance factor 1, HMT-1, HMT1 protein, More, OSA1, OsHMA3, oxidative stress-related Abc1-like protein, PCA1, Ycf1, Ycf1p, yeast cadmium factor, yeast cadmium factor 1, Yor1p